Kinetic measurements of one enzymatic reaction
Armoracia rusticana: peroxidase (EC 1.11.1.7), PRXC1A (P00433). Source: Reactivity of horseradish peroxidase compound II toward substrates: kinetic evidence for a two-step mechanism (PMID 11052672).
  - forward direction; rate law Ping Pong; 25 °C; Km(H2O2) 2.73e-05 ± 4e-06 M, Km(Dopamine) 0.0168 ± 0.0013 M, concentration(H2O2) 0 to 0.0002 M, Vmax 8.9e-07 ± 8e-08 M s^-1, kcat 447 ± 42 s^-1, concentration(unknown compound) 1e-09 M, concentration(Dopamine) 0 to 0.025 M

Reaction: H2O2 + Dopamine <-> 2 H2O + Oxidized dopamine (SABIO-RK)